Misoprostol
Mus musculus, Comparative Toxicogenomics Database, MeSH D016595

Interactions in context:
- [L-335677 binds to and results in decreased activity of PTGER1 protein] inhibits the reaction [Misoprostol results in increased susceptibility to Formaldehyde] (PMID 16360148)
- [6-isopropoxy-9-oxoxanthene-2-carboxylic acid binds to and results in decreased activity of PTGER2 protein] inhibits the reaction [Misoprostol results in increased susceptibility to Formaldehyde] (PMID 16360148)
- [L-826266 binds to and results in decreased activity of PTGER3 protein] inhibits the reaction [Misoprostol results in decreased susceptibility to Formaldehyde] (PMID 16360148)
